pentabromodiphenyl ether
Caenorhabditis elegans, Comparative Toxicogenomics Database, MeSH C086401

Effects on cell and tissue processes:
- pentabromodiphenyl ether results in decreased sexual reproduction (PMID 27566445)
